Target family: Protein farnesyltransferase
Class: enzyme

Members:
- farnesyltransferase, CAAX box, subunit alpha: FNTA (farnesyltransferase, CAAX box, subunit alpha)
- farnesyltransferase, CAAX box, subunit beta: FNTB (farnesyltransferase, CAAX box, subunit beta)